It Takes Two to Tango: IGF-I and TSH Receptors in Thyroid Eye Disease
It Takes Two to Tango: IGF-I and TSH Receptors in Thyroid Eye Disease. Leonard Girnita, et al. J Clin Endocrinol Metab. 2022 Sep;107(Suppl 1):S1-S12. PMC9359450, F2

Structure-function relationship of IGF-I receptor (IGF-IR) informing RTK/GPCR dualism. IGF-IR is annotated with numbered aa residues. Known key residues/sites of posttranslational modifications (PTMs) as determinant substrates/adaptor protein binding within β-subunit, thus controlling both canonical RTK signaling (left) and noncanonical GPCR-like signaling. IGF-IR kinase-dependent signaling pathways: IGF-I (or IGF-II) binding to IGF-IR promotes intrinsic tyrosine kinase activity and autophosphorylation. Activated receptor can recruit and phosphorylate substrates such as IRS and Shc. Phosphorylated tyrosine 950 within Asn-Pro-X-Tyr juxta membrane motif is essential for insulin receptor substrate-1 (IRS1)/IRS-2 and SHC-transforming protein (Shc) recruitment. Tyrosine phosphorylation of IRS and Shc proteins leads to as Grb2 and PI 3-kinase (p110/p85) binding. These protein associations induce downstream signaling activation, primarily through the rat sarcoma virus/Raf/MAPK and PI3K/Akt pathways, which in turn activate transcription factors coordinating downstream IGF biological effects. In addition to kinase signaling, agonist-induced IGF-IR stimulation results in noncanonical GPCR signaling through heterotrimeric G proteins (α, β, γ) (? = not yet fully understood pathways), followed by rapid IGF-IR phosphorylation by G protein-coupled receptor kinases (GRKs, K2, K6) at serine residues within the C-terminus. Serine-phosphorylated receptors present high-affinity binding sites for multifunctional adaptor protein β-arrestin 1/2 (βarr1/2). βarr recruitment: βarr acquires an active conformation following IGF-IR binding with MAPK pathway scaffold components. These events result in second wave IGF-IR kinase-dependent MAPK/ERK signaling activation. Abbreviations: Akt, protein kinase B; ERK, extracellular-signal-regulated kinase; IGF-IR, IGF receptor; P = major phosphorylation sites; IRS, insulin receptor substrate; MEK, mitogen-activated protein kinase/Erk kinase; Shc, Src homology and collagen domain protein.

Text mining of the figure suggests these Mus musculus genes: ras, Grb2, Srf, gs, Gs, tk
